# DevA family ABC transport system ATP-binding protein
KEGG ortholog K25170
Symbol: devA

Genes in model organisms
* Synechocystis sp. PCC 6803: sll0484
